Regulation of MAP4 microtubule stabilization by tubulin polyglutamylation and phosphorylation (Human)
GO-CAM causal activity model. Organism: Homo sapiens.

Activities in causal order:
1. protein-macromolecule adaptor activity, enabled by PCM1 [direct assay: PMID 34782749]
   input: CSTPP1 [PMID 34782749]; TPGS1 [PMID 34782749]
   occurs in: centriolar satellite [PMID 34782749]
   part of: protein-containing complex localization to centriolar satellite [PMID 34782749]
   directly positively regulates (+) step 2 (CSTPP1 protein-macromolecule adaptor activity) [direct assay: PMID 34782749]

2. protein-macromolecule adaptor activity, enabled by CSTPP1 [direct assay: PMID 34782749]
   input: TTLL1 [PMID 34782749]; TPGS1 [PMID 34782749]; TPGS2 [PMID 34782749]; LRRC49 [PMID 34782749]
   occurs in: centriolar satellite [PMID 34782749]
   part of: regulation of protein complex stability (part of microtubule cytoskeleton organization) [PMID 34782749]
   directly positively regulates (+) step 5 (TTLL1 tubulin-glutamic acid ligase activity) [direct assay: PMID 34782749]; step 4 (TPGS1 protein-macromolecule adaptor activity) [direct assay: PMID 34782749]; step 3 (LRRC49 protein-macromolecule adaptor activity) [direct assay: PMID 34782749]

3. protein-macromolecule adaptor activity, enabled by LRRC49 [direct assay: PMID 34782749]
   input: TTLL1 [PMID 34782749]
   occurs in: centriolar satellite [PMID 34782749]
   part of: microtubule cytoskeleton organization [PMID 34782749]
   directly positively regulates (+) step 5 (TTLL1 tubulin-glutamic acid ligase activity) [direct assay: PMID 34782749]

4. protein-macromolecule adaptor activity, enabled by TPGS1 [direct assay: PMID 34782749]
   input: TTLL1 [PMID 34782749]
   occurs in: centriolar satellite [PMID 34782749]
   part of: microtubule cytoskeleton organization [PMID 34782749]
   directly positively regulates (+) step 5 (TTLL1 tubulin-glutamic acid ligase activity) [direct assay: PMID 34782749]

5. tubulin-glutamic acid ligase activity, enabled by TTLL1 [direct assay: PMID 34782749]
   occurs in: microtubule [PMID 34782749]
   part of: microtubule cytoskeleton organization [PMID 34782749]
   directly negatively regulates (-) step 8 (MAP4 microtubule stabilizing activity) [direct assay: PMID 34782749]

6. protein serine/threonine kinase activity, enabled by MARK4 [direct assay: PMID 14594945]
   input: MAP4 [PMID 14594945]
   occurs in: microtubule organizing center [PMID 28656979]
   part of: microtubule cytoskeleton organization [PMID 14594945]
   directly negatively regulates (-) step 8 (MAP4 microtubule stabilizing activity) [direct assay: PMID 14594945]

7. cyclin-dependent protein serine/threonine kinase activity, enabled by CDK1 [direct assay: PMID 9398320]
   input: MAP4 [PMID 10791892]
   part of: microtubule cytoskeleton organization involved in mitosis [PMID 9398320]
   directly negatively regulates (-) step 8 (MAP4 microtubule stabilizing activity) [direct assay: PMID 10791892]

8. microtubule stabilizing activity, enabled by MAP4 [direct assay: PMID 34782749]
   occurs in: microtubule [PMID 34782749]
   part of: microtubule polymerization (part of microtubule cytoskeleton organization) [PMID 10791892, PMID 34782749]

Gene products: CDK1, CSTPP1, LRRC49, MAP4, MARK4, PCM1, TPGS1, TPGS2, TTLL1